MNXR191485: reaction in the MetaNetX namespace

Reaction: (Z)-1-(glutathion-S-yl)-N-hydroxy-omega-(methylsulfanyl)heptan-1-imine + H2O = 1-(methylsulfanyl)-7-aci-nitroheptane + glutathione
Mass and charge balanced.

The same reaction in each source database:
- MetaCyc RXN-11425: 1-(methylsulfanyl)-7-aci-nitroheptane + glutathione => (Z)-1-(glutathion-S-yl)-N-hydroxy-omega-(methylsulfanyl)heptan-1-imine + H2O
